OOEP (Homo sapiens): relations recorded in Comparative Toxicogenomics Database
Pathway Commons computed the links between genes from records about chemicals. Many just mean that two genes share a chemical or a treatment in the cited papers.

OOEP has its expression controlled by PPARA [PMID 19710929].
OOEP is affected by 4,4'-sulfonyldiphenol [PMID 31601247]; aristolochic acid A [PMID 33212167]; benzo[a]pyrene [PMID 27901495]; bis(2-ethylhexyl) phthalate [PMID 31163220]; permethrin [PMID 37047231]; pirinixic acid [PMID 19710929]; testosterone [PMID 33359661].